MNXR148220: R03539

Reaction: 3-iodo-L-tyrosine (MNXM163676) + HI (MNXM730588) = L-tyrosine (MNXM76) + diiodine (MNXM945)
Not balanced or not checked.
Compounds:
- 3-iodo-L-tyrosine (MNXM163676; chebi:59898), C9H10INO3, charge 0, SMILES [NH3+][C@@H](CC1=CC=C(O)C(I)=C1)C(=O)[O-]
- HI (MNXM730588; seedM:cpd12742)
- L-tyrosine (MNXM76; chebi:58315), C9H11NO3, charge 0, SMILES [NH3+][C@@H](CC1=CC=C(O)C=C1)C(=O)[O-]
- diiodine (MNXM945; chebi:17606), I2, charge 0, SMILES II
EC numbers: 1.11.1.8 (iodide peroxidase)

The same reaction in each source database:
- ModelSEED rxn06409 (R03539; Iodide:hydrogen-peroxide oxidoreductase): H+ + 3-Iodo-L-tyrosine + HI = L-Tyrosine + I2
